UCHL5: innate immunity interactions
Curated in InnateDB. Organism: Homo sapiens.

- APP interacts with UCHL5 (physical association). protein array, PMID 21832049